enviPath rule 4-Hydroxybenzoyl-CoA derivative > Benzoyl-CoA derivative: [#8]([H])-[c:1]1[c:4]([H])[c:3][c:7]([c:6][c:5]([H])1)-[#6:8](-[#8-:9])=[O:10]>>[#8-:9]-[#6:8](=[O:10])-[c:7]1[c:3][c:4]([H])[c:1]([H])[c:5]([H])[c:6]1

[#8]([H])-[c:1]1[c:4]([H])[c:3][c:7]([c:6][c:5]([H])1)-[#6:8](-[#8-:9])=[O:10]
[#8-:9]-[#6:8](=[O:10])-[c:7]1[c:3][c:4]([H])[c:1]([H])[c:5]([H])[c:6]1